PAFAH1B3, platelet-activating factor acetylhydrolase 1b, catalytic subunit 3 (29kDa) (Homo sapiens)
============================================================

Lipid-related gene in the LIPID MAPS Proteome Database (LMP000476). Gene ID 5050. UniProt Q15102.

Synonyms: PAFAHG
Alternate names: platelet-activating factor acetylhydrolase IB subunit gamma; PAFAH subunit gamma; PAF-AH subunit gamma; PAF-AH 29 kDa subunit; PAF-AH1b alpha 1 subunit; PAF acetylhydrolase 29 kDa subunit; platelet-activating factor acetylhydrolase, isoform Ib, subunit 3 (29kDa)
Map Location: 19q13.1
EC Number: 3.1.1.47
Summary: This gene encodes an acetylhydrolase that catalyzes the removal of an acetyl group from the glycerol backbone of platelet-activating factor. The encoded enzyme is a subunit of the platelet-activating factor acetylhydrolase isoform 1B complex, which consists of the catalytic beta and gamma subunits and the regulatory alpha subunit. This complex functions in brain development. A translocation between this gene on chromosome 19 and the CDC-like kinase 2 gene on chromosome 1 has been observed, and was associated with mental retardation, ataxia, and atrophy of the brain. Alternatively spliced transcript variants have been described. [provided by RefSeq, Mar 2009]
Catalytic Activity: 1-alkyl-2-acetyl-sn-glycero-3-phosphocholine + H(2)O = 1-alkyl-sn-glycero-3-phosphocholine + acetate.
Function: Inactivates paf by removing the acetyl group at the sn-2 position. This is a catalytic subunit. Plays an important role during the development of brain.
Similarity: Belongs to the 'GDSL' lipolytic enzyme family. Platelet-activating factor acetylhydrolase IB beta/gamma subunits subfamily.
Similarity: Belongs to the 'GDSL' lipolytic enzyme family. Platelet-activating factor acetylhydrolase IB beta/gamma subunits subfamily. {ECO:0000305}.
Subcellular Location: Cytoplasm.
Subunit: Cytosolic PAF-AH IB is formed of three subunits of 45 kDa (alpha), 30 kDa (beta) and 29 kDa (gamma). The catalytic activity of the enzyme resides in the beta and gamma subunits, whereas the alpha subunit has regulatory activity. Trimer formation is not essential for the catalytic activity.
Tissue Specificity: In the adult, expressed in brain, skeletal muscle, kidney, thymus, spleen, colon, testis, ovary and peripheral blood leukocytes. In the fetus, highest expression occurs in brain.
KEGG pathways: Ether lipid metabolism; Metabolic pathways
GO function: 1-alkyl-2-acetylglycerophosphocholine esterase activity (IEA)
GO process: brain development (IEA); lipid catabolic process (IEA); lipid metabolic process (TAS); nervous system development (TAS); spermatogenesis (IEA)
GO component: cytosol (IEA); extracellular vesicular exosome (IDA); membrane (IDA)
Domains: SGNH_hydro-type_esterase_dom